Cellulose (part 11 of 17)
Mus musculus, Comparative Toxicogenomics Database, MeSH D002482

- [perfluorooctane sulfonic acid co-treated with Cellulose] results in increased expression of PCGF3 mRNA (PMID 36331819)
- [perfluorooctane sulfonic acid co-treated with Cellulose] results in decreased expression of PCK1 mRNA (PMID 36331819)
- [perfluorooctane sulfonic acid co-treated with Cellulose] results in increased expression of PCK2 mRNA (PMID 36331819)
- [perfluorooctane sulfonic acid co-treated with Cellulose] results in decreased expression of PCMT1 mRNA (PMID 36331819)
- [perfluorooctane sulfonic acid co-treated with Cellulose] results in decreased expression of PCMTD1 mRNA (PMID 36331819)
- [perfluorooctane sulfonic acid co-treated with Cellulose] results in decreased expression of PCMTD2 mRNA (PMID 36331819)
- [perfluorooctane sulfonic acid co-treated with Cellulose] results in decreased expression of PCNP mRNA (PMID 36331819)
- [perfluorooctane sulfonic acid co-treated with Cellulose] results in increased expression of PCTP mRNA (PMID 36331819)
- [perfluorooctane sulfonic acid co-treated with Cellulose] results in decreased expression of PCX mRNA (PMID 36331819)
- [perfluorooctane sulfonic acid co-treated with Cellulose] results in decreased expression of PCYT2 mRNA (PMID 36331819)
- [perfluorooctane sulfonic acid co-treated with Cellulose] results in increased expression of PDCD2L mRNA (PMID 36331819)
- [perfluorooctane sulfonic acid co-treated with Cellulose] results in decreased expression of PDCL mRNA (PMID 36331819)
- [perfluorooctane sulfonic acid co-treated with Cellulose] results in increased expression of PDCL3 mRNA (PMID 36331819)
- [perfluorooctane sulfonic acid co-treated with Cellulose] results in decreased expression of PDE4B mRNA (PMID 36331819)
- [perfluorooctane sulfonic acid co-treated with Cellulose] results in increased expression of PDE4C mRNA (PMID 36331819)
- [perfluorooctane sulfonic acid co-treated with Cellulose] results in decreased expression of PDE4DIP mRNA (PMID 36331819)
- [perfluorooctane sulfonic acid co-treated with Cellulose] results in decreased expression of PDE7B mRNA (PMID 36331819)
- [perfluorooctane sulfonic acid co-treated with Cellulose] results in increased expression of PDGFA mRNA (PMID 36331819)
- [perfluorooctane sulfonic acid co-treated with Cellulose] results in increased expression of PDGFRB mRNA (PMID 36331819)
- [perfluorooctane sulfonic acid co-treated with Cellulose] results in decreased expression of PDIA6 mRNA (PMID 36331819)
- [perfluorooctane sulfonic acid co-treated with Cellulose] results in decreased expression of PDILT mRNA (PMID 36331819)
- [perfluorooctane sulfonic acid co-treated with Cellulose] results in increased expression of PDK2 mRNA (PMID 36331819)
- [perfluorooctane sulfonic acid co-treated with Cellulose] results in increased expression of PDLIM1 mRNA (PMID 36331819)
- [perfluorooctane sulfonic acid co-treated with Cellulose] results in increased expression of PDLIM7 mRNA (PMID 36331819)
- [perfluorooctane sulfonic acid co-treated with Cellulose] results in decreased expression of PDP2 mRNA (PMID 36331819)
- [perfluorooctane sulfonic acid co-treated with Cellulose] results in decreased expression of PDPK1 mRNA (PMID 36331819)
- [perfluorooctane sulfonic acid co-treated with Cellulose] results in increased expression of PDRG1 mRNA (PMID 36331819)
- [perfluorooctane sulfonic acid co-treated with Cellulose] results in decreased expression of PDS5A mRNA (PMID 36331819)
- [perfluorooctane sulfonic acid co-treated with Cellulose] results in decreased expression of PDS5B mRNA (PMID 36331819)
- [perfluorooctane sulfonic acid co-treated with Cellulose] results in increased expression of PDZK1IP1 mRNA (PMID 36331819)
- [perfluorooctane sulfonic acid co-treated with Cellulose] results in increased expression of PDZRN3 mRNA (PMID 36331819)
- [perfluorooctane sulfonic acid co-treated with Cellulose] results in increased expression of PEBP1 mRNA (PMID 36331819)
- [perfluorooctane sulfonic acid co-treated with Cellulose] results in increased expression of PEF1 mRNA (PMID 36331819)
- [perfluorooctane sulfonic acid co-treated with Cellulose] results in increased expression of PEG3 mRNA (PMID 36331819)
- [perfluorooctane sulfonic acid co-treated with Cellulose] results in decreased expression of PELI2 mRNA (PMID 36331819)
- [perfluorooctane sulfonic acid co-treated with Cellulose] results in increased expression of PELP1 mRNA (PMID 36331819)
- [perfluorooctane sulfonic acid co-treated with Cellulose] results in increased expression of PEPD mRNA (PMID 36331819)
- [perfluorooctane sulfonic acid co-treated with Cellulose] results in increased expression of PER3 mRNA (PMID 36331819)
- [perfluorooctane sulfonic acid co-treated with Cellulose] results in decreased expression of PEX1 mRNA (PMID 36331819)
- [perfluorooctane sulfonic acid co-treated with Cellulose] results in increased expression of PEX10 mRNA (PMID 36331819)
- [perfluorooctane sulfonic acid co-treated with Cellulose] results in increased expression of PEX11A mRNA (PMID 36331819)
- [perfluorooctane sulfonic acid co-treated with Cellulose] results in decreased expression of PEX2 mRNA (PMID 36331819)
- [perfluorooctane sulfonic acid co-treated with Cellulose] results in decreased expression of PEX5 mRNA (PMID 36331819)
- [perfluorooctane sulfonic acid co-treated with Cellulose] results in decreased expression of PEX6 mRNA (PMID 36331819)
- [perfluorooctane sulfonic acid co-treated with Cellulose] results in increased expression of PFDN1 mRNA (PMID 36331819)
- [perfluorooctane sulfonic acid co-treated with Cellulose] results in increased expression of PFDN2 mRNA (PMID 36331819)
- [perfluorooctane sulfonic acid co-treated with Cellulose] results in increased expression of PFDN4 mRNA (PMID 36331819)
- [perfluorooctane sulfonic acid co-treated with Cellulose] results in decreased expression of PFKFB1 mRNA (PMID 36331819)
- [perfluorooctane sulfonic acid co-treated with Cellulose] results in decreased expression of PFKFB2 mRNA (PMID 36331819)
- [perfluorooctane sulfonic acid co-treated with Cellulose] results in increased expression of PFN2 mRNA (PMID 36331819)
- [perfluorooctane sulfonic acid co-treated with Cellulose] results in increased expression of PGAM1 mRNA (PMID 36331819)
- [perfluorooctane sulfonic acid co-treated with Cellulose] results in decreased expression of PGAP1 mRNA (PMID 36331819)
- [perfluorooctane sulfonic acid co-treated with Cellulose] results in increased expression of PGAP2 mRNA (PMID 36331819)
- [perfluorooctane sulfonic acid co-treated with Cellulose] results in increased expression of PGD mRNA (PMID 36331819)
- [perfluorooctane sulfonic acid co-treated with Cellulose] results in decreased expression of PGGHG mRNA (PMID 36331819)
- [perfluorooctane sulfonic acid co-treated with Cellulose] results in increased expression of PGLS mRNA (PMID 36331819)
- [perfluorooctane sulfonic acid co-treated with Cellulose] results in decreased expression of PGLYRP2 mRNA (PMID 36331819)
- [perfluorooctane sulfonic acid co-treated with Cellulose] results in increased expression of PGM1 mRNA (PMID 36331819)
- [perfluorooctane sulfonic acid co-treated with Cellulose] results in decreased expression of PGM3 mRNA (PMID 36331819)
- [perfluorooctane sulfonic acid co-treated with Cellulose] results in increased expression of PGPEP1 mRNA (PMID 36331819)
- [perfluorooctane sulfonic acid co-treated with Cellulose] results in increased expression of PGRMC1 mRNA (PMID 36331819)
- [perfluorooctane sulfonic acid co-treated with Cellulose] results in increased expression of PHAX mRNA (PMID 36331819)
- [perfluorooctane sulfonic acid co-treated with Cellulose] results in increased expression of PHB1 mRNA (PMID 36331819)
- [perfluorooctane sulfonic acid co-treated with Cellulose] results in increased expression of PHETA1 mRNA (PMID 36331819)
- [perfluorooctane sulfonic acid co-treated with Cellulose] results in increased expression of PHF1 mRNA (PMID 36331819)
- [perfluorooctane sulfonic acid co-treated with Cellulose] results in decreased expression of PHF12 mRNA (PMID 36331819)
- [perfluorooctane sulfonic acid co-treated with Cellulose] results in decreased expression of PHF13 mRNA (PMID 36331819)
- [perfluorooctane sulfonic acid co-treated with Cellulose] results in decreased expression of PHF19 mRNA (PMID 36331819)
- [perfluorooctane sulfonic acid co-treated with Cellulose] results in decreased expression of PHF20L1 mRNA (PMID 36331819)
- [perfluorooctane sulfonic acid co-treated with Cellulose] results in decreased expression of PHF8 mRNA (PMID 36331819)
- [perfluorooctane sulfonic acid co-treated with Cellulose] results in increased expression of PHKB mRNA (PMID 36331819)
- [perfluorooctane sulfonic acid co-treated with Cellulose] results in decreased expression of PHKG2 mRNA (PMID 36331819)
- [perfluorooctane sulfonic acid co-treated with Cellulose] results in decreased expression of PHLDA1 mRNA (PMID 36331819)
- [perfluorooctane sulfonic acid co-treated with Cellulose] results in increased expression of PHLDA2 mRNA (PMID 36331819)
- [perfluorooctane sulfonic acid co-treated with Cellulose] results in decreased expression of PHLPP1 mRNA (PMID 36331819)
- [perfluorooctane sulfonic acid co-treated with Cellulose] results in decreased expression of PHOSPHO2 mRNA (PMID 36331819)
- [perfluorooctane sulfonic acid co-treated with Cellulose] results in decreased expression of PIAS2 mRNA (PMID 36331819)
- [perfluorooctane sulfonic acid co-treated with Cellulose] results in increased expression of PIAS4 mRNA (PMID 36331819)
- [perfluorooctane sulfonic acid co-treated with Cellulose] results in increased expression of PICALM mRNA (PMID 36331819)
- [perfluorooctane sulfonic acid co-treated with Cellulose] results in increased expression of PIGK mRNA (PMID 36331819)
- [perfluorooctane sulfonic acid co-treated with Cellulose] results in increased expression of PIGP mRNA (PMID 36331819)
- [perfluorooctane sulfonic acid co-treated with Cellulose] results in decreased expression of PIGQ mRNA (PMID 36331819)
- [perfluorooctane sulfonic acid co-treated with Cellulose] results in decreased expression of PIGR mRNA (PMID 36331819)
- [perfluorooctane sulfonic acid co-treated with Cellulose] results in decreased expression of PIGT mRNA (PMID 36331819)
- [perfluorooctane sulfonic acid co-treated with Cellulose] results in decreased expression of PIGX mRNA (PMID 36331819)
- [perfluorooctane sulfonic acid co-treated with Cellulose] results in decreased expression of PIK3C2A mRNA (PMID 36331819)
- [perfluorooctane sulfonic acid co-treated with Cellulose] results in decreased expression of PIK3C3 mRNA (PMID 36331819)
- [perfluorooctane sulfonic acid co-treated with Cellulose] results in decreased expression of PIK3R1 mRNA (PMID 36331819)
- [perfluorooctane sulfonic acid co-treated with Cellulose] results in increased expression of PIK3R6 mRNA (PMID 36331819)
- [perfluorooctane sulfonic acid co-treated with Cellulose] results in decreased expression of PIM1 mRNA (PMID 36331819)
- [perfluorooctane sulfonic acid co-treated with Cellulose] results in decreased expression of PIM3 mRNA (PMID 36331819)
- [perfluorooctane sulfonic acid co-treated with Cellulose] results in increased expression of PIP4P2 mRNA (PMID 36331819)
- [perfluorooctane sulfonic acid co-treated with Cellulose] results in decreased expression of PIPOX mRNA (PMID 36331819)
- [perfluorooctane sulfonic acid co-treated with Cellulose] results in increased expression of PIR mRNA (PMID 36331819)
- [perfluorooctane sulfonic acid co-treated with Cellulose] results in increased expression of PISD mRNA (PMID 36331819)
- [perfluorooctane sulfonic acid co-treated with Cellulose] results in decreased expression of PITPNB mRNA (PMID 36331819)
- [perfluorooctane sulfonic acid co-treated with Cellulose] results in increased expression of PITPNM1 mRNA (PMID 36331819)
- [perfluorooctane sulfonic acid co-treated with Cellulose] results in decreased expression of PITX3 mRNA (PMID 36331819)
- [perfluorooctane sulfonic acid co-treated with Cellulose] results in decreased expression of PJA1 mRNA (PMID 36331819)
- [perfluorooctane sulfonic acid co-treated with Cellulose] results in decreased expression of PKD1 mRNA (PMID 36331819)
- [perfluorooctane sulfonic acid co-treated with Cellulose] results in decreased expression of PKLR mRNA (PMID 36331819)
- [perfluorooctane sulfonic acid co-treated with Cellulose] results in increased expression of PKM mRNA (PMID 36331819)
- [perfluorooctane sulfonic acid co-treated with Cellulose] results in increased expression of PKMYT1 mRNA (PMID 36331819)
- [perfluorooctane sulfonic acid co-treated with Cellulose] results in decreased expression of PLA1A mRNA (PMID 36331819)
- [perfluorooctane sulfonic acid co-treated with Cellulose] results in increased expression of PLA2G12A mRNA (PMID 36331819)
- [perfluorooctane sulfonic acid co-treated with Cellulose] results in increased expression of PLA2G2E mRNA (PMID 36331819)
- [perfluorooctane sulfonic acid co-treated with Cellulose] results in increased expression of PLA2G6 mRNA (PMID 36331819)
- [perfluorooctane sulfonic acid co-treated with Cellulose] results in increased expression of PLA2G7 mRNA (PMID 36331819)
- [perfluorooctane sulfonic acid co-treated with Cellulose] results in increased expression of PLAT mRNA (PMID 36331819)
- [perfluorooctane sulfonic acid co-treated with Cellulose] results in increased expression of PLBD2 mRNA (PMID 36331819)
- [perfluorooctane sulfonic acid co-treated with Cellulose] results in increased expression of PLCD1 mRNA (PMID 36331819)
- [perfluorooctane sulfonic acid co-treated with Cellulose] results in increased expression of PLCL2 mRNA (PMID 36331819)
- [perfluorooctane sulfonic acid co-treated with Cellulose] results in decreased expression of PLCXD2 mRNA (PMID 36331819)
- [perfluorooctane sulfonic acid co-treated with Cellulose] results in increased expression of PLD3 mRNA (PMID 36331819)
- [perfluorooctane sulfonic acid co-treated with Cellulose] results in increased expression of PLEK mRNA (PMID 36331819)
- [perfluorooctane sulfonic acid co-treated with Cellulose] results in decreased expression of PLEKHA6 mRNA (PMID 36331819)
- [perfluorooctane sulfonic acid co-treated with Cellulose] results in increased expression of PLEKHA7 mRNA (PMID 36331819)
- [perfluorooctane sulfonic acid co-treated with Cellulose] results in decreased expression of PLEKHF1 mRNA (PMID 36331819)
- [perfluorooctane sulfonic acid co-treated with Cellulose] results in increased expression of PLEKHG5 mRNA (PMID 36331819)
- [perfluorooctane sulfonic acid co-treated with Cellulose] results in increased expression of PLEKHG6 mRNA (PMID 36331819)
- [perfluorooctane sulfonic acid co-treated with Cellulose] results in increased expression of PLEKHO2 mRNA (PMID 36331819)
- [perfluorooctane sulfonic acid co-treated with Cellulose] results in decreased expression of PLET1 mRNA (PMID 36331819)
- [perfluorooctane sulfonic acid co-treated with Cellulose] results in decreased expression of PLG mRNA (PMID 36331819)
- [perfluorooctane sulfonic acid co-treated with Cellulose] results in increased expression of PLGRKT mRNA (PMID 36331819)
- [perfluorooctane sulfonic acid co-treated with Cellulose] results in decreased expression of PLIN2 mRNA (PMID 36331819)
- [perfluorooctane sulfonic acid co-treated with Cellulose] results in increased expression of PLIN3 mRNA (PMID 36331819)
- [perfluorooctane sulfonic acid co-treated with Cellulose] results in decreased expression of PLIN5 mRNA (PMID 36331819)
- [perfluorooctane sulfonic acid co-treated with Cellulose] results in decreased expression of PLK3 mRNA (PMID 36331819)
- [perfluorooctane sulfonic acid co-treated with Cellulose] results in decreased expression of PLK5 mRNA (PMID 36331819)
- [perfluorooctane sulfonic acid co-treated with Cellulose] results in increased expression of PLOD1 mRNA (PMID 36331819)
- [perfluorooctane sulfonic acid co-treated with Cellulose] results in increased expression of PLP2 mRNA (PMID 36331819)
- [perfluorooctane sulfonic acid co-treated with Cellulose] results in increased expression of PLPBP mRNA (PMID 36331819)
- [perfluorooctane sulfonic acid co-treated with Cellulose] results in increased expression of PLPP2 mRNA (PMID 36331819)
- [perfluorooctane sulfonic acid co-treated with Cellulose] results in decreased expression of PLPP3 mRNA (PMID 36331819)
- [perfluorooctane sulfonic acid co-treated with Cellulose] results in increased expression of PLPP7 mRNA (PMID 36331819)
- [perfluorooctane sulfonic acid co-treated with Cellulose] results in increased expression of PLS1 mRNA (PMID 36331819)
- [perfluorooctane sulfonic acid co-treated with Cellulose] results in increased expression of PLSCR2 mRNA (PMID 36331819)
- [perfluorooctane sulfonic acid co-treated with Cellulose] results in increased expression of PLXNA4 mRNA (PMID 36331819)
- [perfluorooctane sulfonic acid co-treated with Cellulose] results in decreased expression of PLXNB1 mRNA (PMID 36331819)
- [perfluorooctane sulfonic acid co-treated with Cellulose] results in increased expression of PLXND1 mRNA (PMID 36331819)
- [perfluorooctane sulfonic acid co-treated with Cellulose] results in decreased expression of PM20D1 mRNA (PMID 36331819)
- [perfluorooctane sulfonic acid co-treated with Cellulose] results in decreased expression of PM20D2 mRNA (PMID 36331819)
- [perfluorooctane sulfonic acid co-treated with Cellulose] results in increased expression of PMM1 mRNA (PMID 36331819)
- [perfluorooctane sulfonic acid co-treated with Cellulose] results in increased expression of PMPCA mRNA (PMID 36331819)
- [perfluorooctane sulfonic acid co-treated with Cellulose] results in increased expression of PMPCB mRNA (PMID 36331819)
- [perfluorooctane sulfonic acid co-treated with Cellulose] results in decreased expression of PMVK mRNA (PMID 36331819)
- [perfluorooctane sulfonic acid co-treated with Cellulose] results in decreased expression of PNLDC1 mRNA (PMID 36331819)
- [perfluorooctane sulfonic acid co-treated with Cellulose] results in increased expression of PNLIPRP1 mRNA (PMID 36331819)
- [perfluorooctane sulfonic acid co-treated with Cellulose] results in increased expression of PNO1 mRNA (PMID 36331819)
- [perfluorooctane sulfonic acid co-treated with Cellulose] results in increased expression of PNPLA2 mRNA (PMID 36331819)
- [perfluorooctane sulfonic acid co-treated with Cellulose] results in decreased expression of PNPLA7 mRNA (PMID 36331819)
- [perfluorooctane sulfonic acid co-treated with Cellulose] results in decreased expression of PNPLA8 mRNA (PMID 36331819)
- [perfluorooctane sulfonic acid co-treated with Cellulose] results in increased expression of PNPO mRNA (PMID 36331819)
- [perfluorooctane sulfonic acid co-treated with Cellulose] results in decreased expression of PNRC1 mRNA (PMID 36331819)
- [perfluorooctane sulfonic acid co-treated with Cellulose] results in increased expression of PNRC2 mRNA (PMID 36331819)
- [perfluorooctane sulfonic acid co-treated with Cellulose] results in increased expression of PODN mRNA (PMID 36331819)
- [perfluorooctane sulfonic acid co-treated with Cellulose] results in decreased expression of PODXL mRNA (PMID 36331819)
- [perfluorooctane sulfonic acid co-treated with Cellulose] results in decreased expression of POFUT1 mRNA (PMID 36331819)
- [perfluorooctane sulfonic acid co-treated with Cellulose] results in increased expression of POLD2 mRNA (PMID 36331819)
- [perfluorooctane sulfonic acid co-treated with Cellulose] results in increased expression of POLD4 mRNA (PMID 36331819)
- [perfluorooctane sulfonic acid co-treated with Cellulose] results in increased expression of POLDIP2 mRNA (PMID 36331819)
- [perfluorooctane sulfonic acid co-treated with Cellulose] results in increased expression of POLE mRNA (PMID 36331819)
- [perfluorooctane sulfonic acid co-treated with Cellulose] results in decreased expression of POLG mRNA (PMID 36331819)
- [perfluorooctane sulfonic acid co-treated with Cellulose] results in increased expression of POLR2E mRNA (PMID 36331819)
- [perfluorooctane sulfonic acid co-treated with Cellulose] results in increased expression of POLR2H mRNA (PMID 36331819)
- [perfluorooctane sulfonic acid co-treated with Cellulose] results in increased expression of POLR2K mRNA (PMID 36331819)
- [perfluorooctane sulfonic acid co-treated with Cellulose] results in decreased expression of POLR2M mRNA (PMID 36331819)
- [perfluorooctane sulfonic acid co-treated with Cellulose] results in decreased expression of POM121 mRNA (PMID 36331819)
- [perfluorooctane sulfonic acid co-treated with Cellulose] results in increased expression of POMT1 mRNA (PMID 36331819)
- [perfluorooctane sulfonic acid co-treated with Cellulose] results in decreased expression of POMT2 mRNA (PMID 36331819)
- [perfluorooctane sulfonic acid co-treated with Cellulose] results in decreased expression of PON2 mRNA (PMID 36331819)
- [perfluorooctane sulfonic acid co-treated with Cellulose] results in increased expression of PON3 mRNA (PMID 36331819)
- [perfluorooctane sulfonic acid co-treated with Cellulose] results in increased expression of POR mRNA (PMID 36331819)
- [perfluorooctane sulfonic acid co-treated with Cellulose] results in decreased expression of PORCN mRNA (PMID 36331819)
- [perfluorooctane sulfonic acid co-treated with Cellulose] results in increased expression of POSTN mRNA (PMID 36331819)
- [perfluorooctane sulfonic acid co-treated with Cellulose] results in decreased expression of PPA1 mRNA (PMID 36331819)
- [perfluorooctane sulfonic acid co-treated with Cellulose] results in increased expression of PPA2 mRNA (PMID 36331819)
- [perfluorooctane sulfonic acid co-treated with Cellulose] results in increased expression of PPAN mRNA (PMID 36331819)
- [perfluorooctane sulfonic acid co-treated with Cellulose] results in decreased expression of PPARA mRNA (PMID 36331819)
- [perfluorooctane sulfonic acid co-treated with Cellulose] results in increased expression of PPARG mRNA (PMID 36331819)
- [perfluorooctane sulfonic acid co-treated with Cellulose] results in decreased expression of PPARGC1A mRNA (PMID 36331819)
- [perfluorooctane sulfonic acid co-treated with Cellulose] results in increased expression of PPCS mRNA (PMID 36331819)
- [perfluorooctane sulfonic acid co-treated with Cellulose] results in increased expression of PPIA mRNA (PMID 36331819)
- [perfluorooctane sulfonic acid co-treated with Cellulose] results in decreased expression of PPIB mRNA (PMID 36331819)
- [perfluorooctane sulfonic acid co-treated with Cellulose] results in increased expression of PPIC mRNA (PMID 36331819)
- [perfluorooctane sulfonic acid co-treated with Cellulose] results in increased expression of PPID mRNA (PMID 36331819)
- [perfluorooctane sulfonic acid co-treated with Cellulose] results in increased expression of PPIF mRNA (PMID 36331819)
- [perfluorooctane sulfonic acid co-treated with Cellulose] results in decreased expression of PPIP5K2 mRNA (PMID 36331819)
- [perfluorooctane sulfonic acid co-treated with Cellulose] results in increased expression of PPM1H mRNA (PMID 36331819)
- [perfluorooctane sulfonic acid co-treated with Cellulose] results in decreased expression of PPM1K mRNA (PMID 36331819)
- [perfluorooctane sulfonic acid co-treated with Cellulose] results in decreased expression of PPM1L mRNA (PMID 36331819)
- [perfluorooctane sulfonic acid co-treated with Cellulose] results in decreased expression of PPM1M mRNA (PMID 36331819)
- [perfluorooctane sulfonic acid co-treated with Cellulose] results in increased expression of PPP1CC mRNA (PMID 36331819)
- [perfluorooctane sulfonic acid co-treated with Cellulose] results in decreased expression of PPP1R10 mRNA (PMID 36331819)
- [perfluorooctane sulfonic acid co-treated with Cellulose] results in increased expression of PPP1R14B mRNA (PMID 36331819)
- [perfluorooctane sulfonic acid co-treated with Cellulose] results in decreased expression of PPP1R15B mRNA (PMID 36331819)
- [perfluorooctane sulfonic acid co-treated with Cellulose] results in decreased expression of PPP1R1B mRNA (PMID 36331819)
- [perfluorooctane sulfonic acid co-treated with Cellulose] results in decreased expression of PPP1R3B mRNA (PMID 36331819)
- [perfluorooctane sulfonic acid co-treated with Cellulose] results in decreased expression of PPP1R3C mRNA (PMID 36331819)
- [perfluorooctane sulfonic acid co-treated with Cellulose] results in increased expression of PPP1R42 mRNA (PMID 36331819)
- [perfluorooctane sulfonic acid co-treated with Cellulose] results in increased expression of PPP1R7 mRNA (PMID 36331819)
- [perfluorooctane sulfonic acid co-treated with Cellulose] results in decreased expression of PPP2CA mRNA (PMID 36331819)
- [perfluorooctane sulfonic acid co-treated with Cellulose] results in increased expression of PPP2R1A mRNA (PMID 36331819)
- [perfluorooctane sulfonic acid co-treated with Cellulose] results in decreased expression of PPP2R1B mRNA (PMID 36331819)
- [perfluorooctane sulfonic acid co-treated with Cellulose] results in increased expression of PPP2R3D mRNA (PMID 36331819)
- [perfluorooctane sulfonic acid co-treated with Cellulose] results in decreased expression of PPP2R5A mRNA (PMID 36331819)
- [perfluorooctane sulfonic acid co-treated with Cellulose] results in decreased expression of PPP2R5B mRNA (PMID 36331819)
- [perfluorooctane sulfonic acid co-treated with Cellulose] results in increased expression of PPP2R5C mRNA (PMID 36331819)
- [perfluorooctane sulfonic acid co-treated with Cellulose] results in decreased expression of PPP2R5E mRNA (PMID 36331819)
- [perfluorooctane sulfonic acid co-treated with Cellulose] results in increased expression of PPP3CC mRNA (PMID 36331819)
- [perfluorooctane sulfonic acid co-treated with Cellulose] results in decreased expression of PPP4R3A mRNA (PMID 36331819)
- [perfluorooctane sulfonic acid co-treated with Cellulose] results in decreased expression of PPP4R3B mRNA (PMID 36331819)
- [perfluorooctane sulfonic acid co-treated with Cellulose] results in decreased expression of PPP4R4 mRNA (PMID 36331819)
- [perfluorooctane sulfonic acid co-treated with Cellulose] results in decreased expression of PPP6R3 mRNA (PMID 36331819)
- [perfluorooctane sulfonic acid co-treated with Cellulose] results in decreased expression of PPTC7 mRNA (PMID 36331819)
- [perfluorooctane sulfonic acid co-treated with Cellulose] results in decreased expression of PQBP1 mRNA (PMID 36331819)
- [perfluorooctane sulfonic acid co-treated with Cellulose] results in increased expression of PQLC2 mRNA (PMID 36331819)
- [perfluorooctane sulfonic acid co-treated with Cellulose] results in decreased expression of PRAF2 mRNA (PMID 36331819)
- [perfluorooctane sulfonic acid co-treated with Cellulose] results in increased expression of PRAG1 mRNA (PMID 36331819)
- [perfluorooctane sulfonic acid co-treated with Cellulose] results in increased expression of PRC1 mRNA (PMID 36331819)
- [perfluorooctane sulfonic acid co-treated with Cellulose] results in decreased expression of PRCC mRNA (PMID 36331819)
- [perfluorooctane sulfonic acid co-treated with Cellulose] results in increased expression of PRDX1 mRNA (PMID 36331819)
- [perfluorooctane sulfonic acid co-treated with Cellulose] results in increased expression of PRDX2 mRNA (PMID 36331819)
- [perfluorooctane sulfonic acid co-treated with Cellulose] results in increased expression of PRDX3 mRNA (PMID 36331819)
- [perfluorooctane sulfonic acid co-treated with Cellulose] results in decreased expression of PRDX4 mRNA (PMID 36331819)
- [perfluorooctane sulfonic acid co-treated with Cellulose] results in increased expression of PRDX5 mRNA (PMID 36331819)
- [perfluorooctane sulfonic acid co-treated with Cellulose] results in increased expression of PRELID2 mRNA (PMID 36331819)
- [perfluorooctane sulfonic acid co-treated with Cellulose] results in decreased expression of PREPL mRNA (PMID 36331819)
- [perfluorooctane sulfonic acid co-treated with Cellulose] results in increased expression of PRG4 mRNA (PMID 36331819)
- [perfluorooctane sulfonic acid co-treated with Cellulose] results in decreased expression of PRICKLE1 mRNA (PMID 36331819)
- [perfluorooctane sulfonic acid co-treated with Cellulose] results in increased expression of PRKAB1 mRNA (PMID 36331819)
- [perfluorooctane sulfonic acid co-treated with Cellulose] results in decreased expression of PRKACA mRNA (PMID 36331819)
- [perfluorooctane sulfonic acid co-treated with Cellulose] results in decreased expression of PRKAR1A mRNA (PMID 36331819)
- [perfluorooctane sulfonic acid co-treated with Cellulose] results in decreased expression of PRKAR2A mRNA (PMID 36331819)
- [perfluorooctane sulfonic acid co-treated with Cellulose] results in increased expression of PRKCA mRNA (PMID 36331819)
- [perfluorooctane sulfonic acid co-treated with Cellulose] results in decreased expression of PRKCZ mRNA (PMID 36331819)
